Automatic matches of the figure's words to Homo sapiens gene names (unchecked): SERTAD4-AS1, SERTAD4, NONO, NOTCH1, MTOR

Caption: Mechanistic diagram of the SERTAD4-AS1/SERTAD4/Notch1 axis in pancreatic cancer. SERTAD4-AS1 alleviates the transcriptional suppression of SERTAD4 by interacting with NONO and consequently up-regulates SERTAD4 at the transcriptional level. SERTAD4-AS1 stabilizes SERTAD4 mRNA through its overlapping structure and protects it from degradation. The Notch1/AKT/mTOR signaling pathway is subsequently inhibited, and the proliferation and invasion of pancreatic cancer cells are attenuated
Paper: SERTAD4-AS1 suppresses pancreatic cancer progression by stabilizing SERTAD4 and inhibiting the Notch1 pathway. Yuchen Tang, et al. Genes Dis. 2026 Sep;13(5). PMC13123480, F1
Pathway figure: Mechanistic diagram of the SERTAD4-AS1/SERTAD4/Notch1 axis in pancreatic cancer
